Pathway figure: Wnt1/Beta-catenin signaling as a key player in glia–neuron cross-talk
Paper: Wnt/β-Catenin Signaling Pathway Governs a Full Program for Dopaminergic Neuron Survival, Neurorescue and Regeneration in the MPTP Mouse Model of Parkinson’s Disease. Bianca Marchetti. Int J Mol Sci. 2018 Dec;19(12):3743. PMC6321180, F3
Candidate Homo sapiens genes, from OCR of the figure and alias matching: WNT1, IL16, WNT5A, GSK3B

Caption: Schematic illustration of Wnt1/β-catenin signaling as a key player in glia–neuron cross-talk. A simplified scheme linking reactive astrocytes, mcroglia, and Wnt/β-catenin signaling to mDAergic neuron survival/death is summarized according to our published findings [,,,,,,,,]. Upon injury, a number of conditons, including astrocyte activation, the genetic and hormonal background (i.e., gender and estrogens), and endogenous and exogenous activators of Wnt/β-catenin signaling components (i.e., GSK-3β-antagonists), can promote astrocyte beneficial effects via the expression of a panel of growth/neurotrophic factors, particularly Wnt1, contributing to the survival, repair, and neurorescue of DA neurons, via direct neuronal effects (see ) and through the inhibition of the microglia-M1 activated phenotype. Astrocytes of the ventral midbrain, via activation of Wnt/β-catenin signaling, can also promote neurogenesis and DAergic neurogenesis from adult neural stem/progenitor cells. By contrast, aging, MPTP exposure, and genetic mutations exacerbate microglia activation, with upregulation of a wide panel of pro-inflammatory mediators including tumor necrosis factor α (TNF-α), interleukin 1β (IL-1β), Wnt5a, inducible nitric oxide synthase (iNOS-derived) nitric oxide (NO) and reactive oxygen (ROS) and reactive nitrogen (RNS) species. Neurotoxic injury or increased oxidative load as a result of gene–environment interactions may antagonize Wnt/β-catenin signaling in DA neurons by upregulating active GSK-3β, leading to β-catenin degradation and increased DA neuron vulnerability.
